Transcription factor: FOXP2 (forkhead box P2)
Species: Homo sapiens
Database: HTRIdb
Content: experimentally verified transcription factor binding to human genes, grouped by technique and paper

Chromatin Immunoprecipitation, PMID 18987363 (1):
CNTNAP2

Chromatin Immunoprecipitation, PMID 20858596 (1):
- PLAUR (plasminogen activator, urokinase receptor)
